Regulon: LexA regulon
Organism: Erwinia amylovora ATCC 49946
Source: RegPrecise 3
Regulator type: Transcription factor
Regulation mode: repressor
Size: 22 genes in 19 operons
Method: comparative genomics reconstruction; positions are relative to the first gene's start codon
Biological process: SOS response
Effector: DNA damage
Regulator family: LexA
Regulator locus tag: EAM_0264
Regulog: LexA - Enterobacteriales

Regulated operons:
- ssb. Site: GCCTGAATGGATAACCAGTG at -171 (score 4.5). Genes: ssb (EAM_0308): single-strand binding protein.
- recA. Site: TACTGTATGATTATACAGTA at -88 (score 6.1). Genes: recA (EAM_2640): Recombinase A.
- uvrD. Site: ACCTGGTTATTTAACCAGTG at -55 (score 5). Genes: uvrD (EAM_0187): ATP-dependent DNA helicase II.
- sulA. Site: TACTGTATATCCATACAGTC at -40 (score 5.7). Genes: sulA (EAM_1378): Cell division inhibitor sulA.
- dinB. Site: GACTGTATACTTATCCAGTA at -36 (score 5.4). Genes: dinB (EAM_0894): DNA polymerase IV (EC 2.7.7.7).
- lexA-dinF. Sites: ACCTGTATATACTCACAGTC at -46 (score 4.9); GACTGTATAAACAACCAGGG at -26 (score 5). Genes: lexA (EAM_0264): LexA repressor; dinF (EAM_0265): DNA-damage-inducible SOS response protein.
- ftsK. Site: TCCTGTGAATTCATACAGGT at -80 (score 4.9). Genes: ftsK (EAM_1329): DNA translocase FtsK.
- ydjM. Sites: TACTGTATATATTCCCTATA at -56 (score 4.3); TACTGGATGCATTGACAGTT at -38 (score 4.8). Genes: ydjM (EAM_1619): membrane-bound metal-dependent hydrolase.
- recN. Sites: TACTGTTTATAAAACCAGTA at -68 (score 5.7); TACTGTATGAAAAACCATAT at -46 (score 4.3); ATCTGTGTTTTCATACAGGA at -28 (score 4.8). Genes: recN (EAM_2529): DNA repair protein RecN.
- uvrB. Site: AGCTGTGATTATATCCAGTG at -96 (score 4.7). Genes: uvrB (EAM_1216): Excinuclease ABC subunit B.
- ruvA-ruvB. Site: AGCTGGATATCTATCCAGCT at -68 (score 5). Genes: ruvA (EAM_2004): Holliday junction helicase subunit A; ruvB (EAM_2003): Holliday junction DNA helicase B.
- dinI. Site: AACTGTATATATTTACAGTT at -38 (score 5.8). Genes: dinI (EAM_1429): DNA damage-inducible protein.
- yebG. Site: TACTGTATAAAAACACAGTT at -35 (score 5.7). Genes: yebG (EAM_1993): SOS regulon DNA damage-inducible protein.
- dinG. Site: TACTGTGCAAAAATACAGCC at -43 (score 4.8). Genes: dinG (EAM_1250): ATP-dependent helicase DinG/Rad3.
- cho. Site: TACTGTTCGGATAAACAGTA at -33 (score 5.3). Genes: cho (EAM_1613): endonuclease of nucleotide excision repair.
- samA-samB. Site: TACTGTATATGCATACAGTA at -35 (score 6). Genes: samA (EAM_P216): UV protection protein; samB (EAM_P215): UV protection protein.
- uvrA. Site: CACTGGTTATCCATTCAGGC at -101 (score 4.5). Genes: uvrA (EAM_0307): excinuclease ABC subunit A.
- polB. Site: TACTGTATAAATAAACATGC at -53 (score 4.9). Genes: polB (EAM_0673): DNA polymerase II (EC 2.7.7.7).
- rmuC. Site: GTCTGGACATTTATACAGTG at -64 (score 4.5). Genes: rmuC (EAM_0201): DNA recombination protein RmuC.
